supv3l1 (ZFIN:ZDB-GENE-030131-2838)
Organism: Danio rerio
Type: Gene Ontology causal activity model

Annotated activities:
- supv3l1 acts causally upstream of or within liver development [PMID 22908272]